Pathway figure: eIF2BE Constitutes a Pivotal Node between the Responses to Canonical Stress and Sema3ASema3A induces an initial (5 min) wave of local translation independent of the eIF2 pathway mediated by ERK-1/2 and mTOR
Paper: Noncanonical Modulation of the eIF2 Pathway Controls an Increase in Local Translation during Neural Wiring. Roberta Cagnetta, et al. Mol Cell. 2019 Feb 7;73(3):474-489.e5. PMC6375727, F7
Candidate Homo sapiens genes, from OCR of the figure and alias matching: SEMA3A, MTOR, GSK3B, EIF2B1, ELF2
Candidate Mus musculus genes, from OCR of the figure and alias matching: Sema3a, Mtor, tp, Eif2b1, Elf2, ba

Caption: eIF2Bε Constitutes a Pivotal Node between the Responses to Canonical Stress and Sema3ASema3A induces an initial (5 min) wave of local translation independent of the eIF2 pathway mediated by ERK-1/2 and mTOR. Simultaneously, eIF2Bε is locally translated in an ERK-1/2-mTOR-independent manner. The rapid increase in local protein synthesis triggers eIF2α phosphorylation via PERK at 10 min stimulation. Within this time course, ERK-1/2 represses GSK-3β and activates PP1, dephosphorylating eIF2Bε and increasing eIF2B activity. The engagement of p-eIF2α and increased eIF2B GEF activity generates a specific level of ternary complex higher than in the canonical stress response, resulting in uORF-independent selective translation of 75 NSPs, upregulating global translation. +p, phosphorylation, −p, dephosphorylation, ↑ and ↓, axonal translation upregulation and downregulation; dashed lines, indirect activation following a rise in local protein synthesis; dotted lines, interaction; dashed circles, timing.
